mir219.1 (ZFIN:ZDB-MIRNAG-041228-4)
Organism: Danio rerio
Type: Gene Ontology causal activity model

Annotated activities:
- ZDB-MIRNAG-041228-4 acts causally upstream of or within miRNA-mediated post-transcriptional gene silencing [author statement without traceable support: PMID 12624257]
- ZDB-MIRNAG-041228-4 has no recorded molecular function [no data found: GO_REF:0000015]
Other statements:
- ZDB-MIRNAG-041228-4 has no recorded location [no data found: GO_REF:0000015]